(Z)-but-2-enal (cpd24799) in ModelSEED biochemistry

formula C4H6O, charge 0, mass 70.0; SMILES C/C=C\C=O; InChIKey MLUCVPSAIODCQM-IHWYPQMZSA-N

Synonyms: (cis)-2-butenal; (cis)-but-2-enal; (cis)-crotonaldehyde

MetaCyc CPD-7600

Formed in:
- NADP + n-Butanol <=> NADPH + 3 H+ + (Z)-but-2-enal (rxn35742, EC 1.1.1.71)
- NAD + n-Butanol <=> NADH + 3 H+ + (Z)-but-2-enal (rxn35743, EC 1.1.1.71)
- NADP + 1-methyl-1-propanol <=> NADPH + 3 H+ + (Z)-but-2-enal (rxn36050, EC 1.1.1.71)
- NAD + 1-methyl-1-propanol <=> NADH + 3 H+ + (Z)-but-2-enal (rxn36051, EC 1.1.1.71)
Consumed in:
- NADPH + H+ + (Z)-but-2-enal => NADP + Butanal (rxn22750, EC 1.3.1.-)
- NADPH + H+ + (Z)-but-2-enal <=> NADP + (Z)-2-buten-1-ol (rxn22762, EC 1.1.1.-)
- H2O + NADP + (Z)-but-2-enal => NADPH + Butyrate (rxn36394, EC 1.2.1.5)
- H2O + NAD + (Z)-but-2-enal => NADH + Butyrate (rxn36395, EC 1.2.1.5)